Organism: Mammalia
Source: CORUM 5.0

Subunits:
- Nr3c1
- PPARGC1A

Complex: Nr3c1-PPARGC1A complex